A compound

Properties
  Formula: C30H46O8
  Exact mass: 534.3193
  Mol weight: 534.68

Classification
  Phytochemical compounds > Terpenoids > Steroids > Cardanolide
  Glycosides > O-glycosides > Cardiac glycosides

The compound described above: Divaricoside
KEGG compound C08863
Also called: Divaside; Sarmentogenin 3-O-alpha-L-oleandroside

Cross-references
  CAS: 508-84-9
  PubChem: 11056
  ChEBI: 4668
  KNApSAcK: C00003619
  J-GLOBAL: J12.212B
